(mercaptomethyl)benzene (cpd33685) in ModelSEED biochemistry

formula C7H8S, charge 0, mass 124.2; SMILES SCc1ccccc1; InChIKey UENWRTRMUIOCKN-UHFFFAOYSA-N

Synonyms: Benzyl hydrosulfide; Benzyl mercaptan; Phenylmethyl mercaptan; Thiobenzyl alcohol; Toluene-alpha-thiol; alpha-Mercaptotoluene; alpha-Toluenethiol; alpha-Toluolthiol

MetaCyc CPD-21128; ChEBI 137674

Formed in:
- H2O + S-benzyl-L-cysteine <=> NH3 + Pyruvate + (mercaptomethyl)benzene (rxn43643)
- S-benzyl-L-cysteine <=> Dehydroalanine + (mercaptomethyl)benzene (rxn45401)
Consumed in:
- O2 + (mercaptomethyl)benzene <=> H2O2 + benzothialdehyde (rxn53568)